ABC-type guanine transporter
Rhea reaction RHEA:20832

Enzyme classification: EC 7.6.2.6, ABC-type guanine transporter
Equation: guanine(out) + ATP + H2O = guanine(in) + ADP + phosphate + H(+)
Left side:
- guanine (outside): CHEBI:16235; formula C5H5N5O, charge 0; SMILES Nc1nc2[nH]cnc2c(=O)[nH]1
- ATP [ATP(4−)]: CHEBI:30616; formula C10H12N5O13P3, charge -4; SMILES Nc1ncnc2c1ncn2[C@@H]1O[C@H](COP(=O)([O-])OP(=O)([O-])OP(=O)([O-])[O-])[C@@H](O)[C@H]1O
- H2O [water]: CHEBI:15377; formula H2O, charge 0; SMILES O
Right side:
- guanine (inside): CHEBI:16235; formula C5H5N5O, charge 0; SMILES Nc1nc2[nH]cnc2c(=O)[nH]1
- ADP [ADP(3−)]: CHEBI:456216; formula C10H12N5O10P2, charge -3; SMILES Nc1ncnc2c1ncn2[C@@H]1O[C@H](COP(=O)([O-])OP(=O)([O-])[O-])[C@@H](O)[C@H]1O
- phosphate [hydrogenphosphate]: CHEBI:43474; formula HO4P, charge -2; SMILES O=P([O-])([O-])O
- H(+) [hydron]: CHEBI:15378; formula H, charge 1; SMILES [H+]
Reaction SMILES (left to right): NC1=NC2=C(N=CN2)C(=O)N1.NC1=NC=NC2=C1N=CN2[C@@H]1O[C@H](COP(=O)([O-])OP(=O)([O-])OP(=O)([O-])[O-])[C@@H](O)[C@H]1O.[H]O[H]>>NC1=NC2=C(N=CN2)C(=O)N1.NC1=NC=NC2=C1N=CN2[C@@H]1O[C@H](COP(=O)([O-])OP(=O)([O-])[O-])[C@@H](O)[C@H]1O.O=P([O-])([O-])O.[H+]
Status: approved, transport across a membrane, chemically balanced.
Gene Ontology function: GO:0008558 ABC-type guanine transporter activity
Cross-references: MetaCyc 3.6.3.37-RXN

Enzymes curated in Swiss-Prot (3 proteins, 2 organisms):
- Drosophila melanogaster (Fruit fly): w, Protein white (P10090; curator inference; PMID:117796); bw, Protein brown (P12428; curator inference; PMID:117796)
- Drosophila virilis (Fruit fly): bw, Protein brown (Q24739; by similarity)

Literature: PMID:117796, PMID:2503416, PMID:3149712, PMID:10407069
